Organism: Mus musculus

Receptors in cell-cell communication lists:
Gabbr1 (Gamma-aminobutyric acid type B receptor subunit 1): listed by CellChatDB v2; GABA-B signalling; non-protein signaling; PMID 32871173, 30541966
Gabbr2 (Gamma-aminobutyric acid type B receptor subunit 2): listed by CellChatDB v2; GABA-B signalling; non-protein signaling; PMID 32871173, 30541966
Gabra1+Gabrb2: listed by CellChatDB v2; GABA-A signalling; non-protein signaling; PMID 34417930, 23038269
Gabra1+Gabrb2+Gabrd: listed by CellChatDB v2; GABA-A signalling; non-protein signaling; PMID 34417930, 23038269
Gabra1+Gabrb2+Gabrg2: listed by CellChatDB v2; GABA-A signalling; non-protein signaling; PMID 34417930, 23038269
Gabra1+Gabrb3: listed by CellChatDB v2; GABA-A signalling; non-protein signaling; PMID 34417930, 23038269
Gabra1+Gabrb3+Gabrg2: listed by CellChatDB v2; GABA-A signalling; non-protein signaling; PMID 34417930, 23038269
Gabra2+Gabrb3+Gabrg2: listed by CellChatDB v2; GABA-A signalling; non-protein signaling; PMID 34417930, 23038269
Gabra3+Gabrb3+Gabre: listed by CellChatDB v2; GABA-A signalling; non-protein signaling; PMID 34417930, 23038269
Gabra3+Gabrb3+Gabrg2: listed by CellChatDB v2; GABA-A signalling; non-protein signaling; PMID 34417930, 23038269
Gabra3+Gabrb3+Gabrq: listed by CellChatDB v2; GABA-A signalling; non-protein signaling; PMID 34417930, 23038269
Gabra4+Gabrb2+Gabrd: listed by CellChatDB v2; GABA-A signalling; non-protein signaling; PMID 34417930, 23038269
Gabra4+Gabrb3+Gabrd: listed by CellChatDB v2; GABA-A signalling; non-protein signaling; PMID 34417930, 23038269
Gabra4+Gabrb3+Gabrg2: listed by CellChatDB v2; GABA-A signalling; non-protein signaling; PMID 34417930, 23038269
Gabra5+Gabrb3+Gabrg2: listed by CellChatDB v2; GABA-A signalling; non-protein signaling; PMID 34417930, 23038269
Gabra6+Gabrb3+Gabrd: listed by CellChatDB v2; GABA-A signalling; non-protein signaling; PMID 34417930, 23038269
Gabra6+Gabrb3+Gabrg2: listed by CellChatDB v2; GABA-A signalling; non-protein signaling; PMID 34417930, 23038269

Ligand: Slc6a12+Gad1